Schematic figure of the NFKB signaling pathway and inhibition of IKK complex after treatment with VA
Anti-Inflammatory and Chondroprotective Effects of Vanillic Acid and Epimedin C in Human Osteoarthritic Chondrocytes. Reihane Ziadlou, et al. Biomolecules. 2020 Jun;10(6):932. PMC7356262, F11

Schematic figure of the NF-κB signaling pathway and inhibition of IKK complex after treatment with VA. The red inhibitor arrows show the predicted inhibitory effect of VA in different parts of the pathway.

Possible Homo sapiens genes, matched automatically to the figure's text: IL1B, MYD88, TRADD, IRAK1, IRAK4, TRAF2, TRAF6, CCL5
Possible Mus musculus genes, matched automatically to the figure's text: Il1b, Myd88, Tradd, Irak1, Irak4, Traf2, Traf6, Ccl5
